L-2-Acetamido-6-oxopimelate (cpd03289) in ModelSEED biochemistry

formula C9H11NO6, charge -2, mass 229.0; SMILES CC(=O)N[C@@H](CCCC(=O)C(=O)[O-])C(=O)[O-]; InChIKey RVHKMLVNOXVQRH-LURJTMIESA-L

Synonyms: (2S)-2-acetamido-6-oxoheptanedioate; (S)-2-acetamido-6-oxopimelate; (S)-2-acetamido-6-oxopimelate dianion; N-acetyl-2-amino-6-ketopimelate; N-acetyl-L-2-amino-6-oxo-pimelate; L-2-Acetamido-6-oxoheptanedioate; L-2-acetamido-6-oxoheptanedioate; N-Acetyl-L-2-amino-6-oxopimelate

KEGG C05539; MetaCyc N-ACETYL-L-2-AMINO-6-OXO-PIMELATE; ChEBI 58117; BiGG nal2a6o

Formed in:
- H2O + Acetyl-CoA + tetrahydrodipicolinate <=> CoA + L-2-Acetamido-6-oxopimelate (rxn03030, EC 2.3.1.89)
- 2-Oxoglutarate + N-acetyl-LL-2,6-diaminopimelate <=> L-Glutamate + L-2-Acetamido-6-oxopimelate (rxn03086, EC 2.6.1.-)